A compound

## Properties
* Formula: C29H48O3
* Exact mass: 444.3603
* Mol weight: 444.69

## Reactions
* this compound + NAD+ <=> 4alpha-Methyl-5alpha-cholest-7-en-3-one + CO2 + NADH + H+ (R04483, EC 1.1.1.170)
* 3beta-Hydroxy-4beta-methyl-5alpha-cholest-7-ene-4alpha-carbaldehyde + 2 Ferrocytochrome b5 + Oxygen + 2 H+ <=> this compound + 2 Ferricytochrome b5 + H2O (R05734, EC 1.14.18.9)
* this compound + NADP+ <=> 4alpha-Methyl-5alpha-cholest-7-en-3-one + CO2 + NADPH + H+ (R07149, EC 1.1.1.170)
* 4,4-Dimethyl-5alpha-cholest-7-en-3beta-ol + 6 Ferrocytochrome b5 + 3 Oxygen + 6 H+ <=> this compound + 6 Ferricytochrome b5 + 4 H2O (R10057, EC 1.14.18.9)

## Classification
* Lipids > ST  Sterol lipids > ST01 Sterols > ST0101 Cholesterol and derivatives

The compound described above: 3beta-Hydroxy-4beta-methyl-5alpha-cholest-7-ene-4alpha-carboxylate
KEGG compound C04840

## Cross-references
* PubChem: 7398
* ChEBI: 18134
* LIPIDMAPS: LMST01010175
* J-GLOBAL: J2.755.925E
